formin-binding protein 4
KEGG ortholog K24774
Symbol: FNBP4

## Functional classification
KEGG Orthology (KO) > Brite Hierarchies > Protein families: signaling and cellular processes > Domain-containing proteins not elsewhere classified
Domain-containing proteins not elsewhere classified > Other domain-containing proteins > WW domain-containing proteins

## Genes in model organisms
Homo sapiens (human): FNBP4
Mus musculus (house mouse): Fnbp4
Arabidopsis thaliana (thale cress): AT3G13225
Rattus norvegicus (rat): Fnbp4
Danio rerio (zebrafish): fnbp4
Oryza sativa japonica (Japanese rice): 4340813

## References
Chan DC et al. Formin binding proteins bear WWP/WW domains that bind proline-rich peptides and functionally resemble SH3 domains. EMBO J 15:1045-54 (1996) PMID:8605874
